# EB1-APC-mDia2 complex
Organism: Mus musculus
Source: CORUM 5.0

Subunits:
Apc
Diaph3
Mapre1